Amobarbital
Saimiri, Comparative Toxicogenomics Database, MeSH D000654

Effects on cell and tissue processes:
- Amobarbital results in decreased regulation of blood pressure, in Cardiovascular System (PMID 4988497)
